12-hydroxy-(5Z,8Z,10E,14Z)-eicosatetraenoate (cpd41692) in ModelSEED biochemistry

formula C20H31O3, charge -1; SMILES CCCCC/C=C\CC(O)/C=C/C=C\C/C=C\CCCC(=O)[O-]; InChIKey ZNHVWPKMFKADKW-VXBMJZGYSA-M

Synonyms: (+/-)12-HETE; (5Z,8Z,10E,14Z)-12-hydroxyicosa-5,8,10,14-tetraenoate; (5Z,8Z,10E,14Z)-12-hydroxyicosatetraenoate; 12-HETE; 12-hydroxy-(5Z,8Z,10E,14Z)-icosatetraenoate

MetaCyc 12-HETE; ChEBI 90718

Formed in:
- O2 + Arachidonate + reduced [NADPH--hemoprotein reductase] <=> H2O + H+ + 12-hydroxy-(5Z,8Z,10E,14Z)-eicosatetraenoate + oxidized [NADPH--hemoprotein reductase] (rxn53160)
Consumed in:
- O2 + 12-hydroxy-(5Z,8Z,10E,14Z)-eicosatetraenoate + reduced [NADPH--hemoprotein reductase] <=> H2O + H+ + 12,20-dihydroxy-(5Z,8Z,10E,14Z)-eicosatetraenoate + oxidized [NADPH--hemoprotein reductase] (rxn52669)
- ATP + CoA + 12-hydroxy-(5Z,8Z,10E,14Z)-eicosatetraenoate <=> PPi + AMP + 12-hydroxy-(5Z,8Z,10E,14Z)-eicosatetraenoyl-CoA (rxn53260)